Organism: Xylella fastidiosa (strain 9a5c)

Member: Elongation factor P, gene efp (XF_2473), UniProt P64044
  Location: Cytoplasm
  Function: Involved in peptide bond synthesis. Alleviates ribosome stalling that occurs when 3 or more consecutive Pro residues or the sequence PPG is present in a protein, possibly by augmenting the peptidyl transferase activity of the ribosome. Modification of Lys-34 is required for alleviation.
  Evidence for the pathway: by sequence model
Member: Elongation factor protein EfpL, gene efpL (XF_2203), UniProt Q9PBE1
  Location: Cytoplasm
  Function: Involved in peptide bond synthesis. Alleviates ribosome stalling at di-proline-containing sequences; in rare cases stalled nascent peptides lacking di-Pro can also be rescued.
  Evidence for the pathway: by sequence model

Pathway: polypeptide chain elongation (protein biosynthesis) in Xylella fastidiosa (strain 9a5c).
